PPP1R2
Type: protein
Organism: Homo sapiens
Identifier: P41236
Protein name: Protein phosphatase inhibitor 2

Curated causal relations that act on it:
1. CSNK2A1 (Casein kinase II subunit alpha) up-regulates PPP1R2 by phosphorylation at Ser121 (YRIQEQEsSGEEDSD), Ser122 (RIQEQESsGEEDSDL).
  Evidence (PMID 9405437; Homo sapiens): Recombinant inh2 was phosphorylated by kinases in cytosols prepared from g1 and s phase cells. The amount of inh2 kinase attributed to casein kinase 2, based on inhibition by heparin, increased 2.6-fold from g1 to s phase
2. CSNK2A1 (Casein kinase II subunit alpha) up-regulates the activity of PPP1R2 by phosphorylation at Ser87 (GDDEDACsDTEATEA).
  Evidence (PMID 8288648; in vitro): Recombinant wild-type I-2 and the Ala-120/121 mutant were phosphorylated synergistically by GSK-3 and casein kinase II. The Thr-72 and Ser-86 mutants, however, did not undergo this synergistic phosphorylation. Our studies indicate that Thr-72 is the only GSK-3 site and that Ser-86 is the casein kinase II site required for the potentiation of GSK-3 action.
3. CSNK2A2 (Casein kinase II subunit alpha') up-regulates the activity of PPP1R2 by phosphorylation at Ser87 (GDDEDACsDTEATEA), Ser122 (RIQEQESsGEEDSDL), Ser121 (YRIQEQEsSGEEDSD).
  Evidence (PMID 8288648; in vitro): Recombinant wild-type I-2 and the Ala-120/121 mutant were phosphorylated synergistically by GSK-3 and casein kinase II. The Thr-72 and Ser-86 mutants, however, did not undergo this synergistic phosphorylation. Our studies indicate that Thr-72 is the only GSK-3 site and that Ser-86 is the casein kinase II site required for the potentiation of GSK-3 action.
4. GSK3B (Glycogen synthase kinase-3 beta) up-regulates the activity of PPP1R2 by phosphorylation at Thr73 (MKIDEPStPYHSMMG).
  Evidence (PMID 11320080; Bos taurus, brain): Protein phosphatase 1 (PP1) is complexed with inhibitor 2 (I-2) in the cytosol. In rabbit muscle extract PP1.I-2 is activated upon preincubation with ATP/Mg. This activation is caused by phosphorylation of I-2 on Thr(72) by glycogen synthase kinase 3 (GSK3).
5. ATM (Serine-protein kinase ATM) down-regulates PPP1R2 by phosphorylation at Ser44 (DEELSKKsQKWDEMN).
  Evidence (PMID 18250156; Homo sapiens): Atm phosphorylates i-2 on serine 43, leading to the dissociation of the pp1-i-2 complex and the activation of pp1.
6. CDK5 (Cyclin-dependent kinase 5) acts, with unknown effect, on PPP1R2 by phosphorylation at Thr73 (MKIDEPStPYHSMMG).
  Evidence (PMID 11320080; in vitro): Neuronal Cdc2-like protein kinase (Cdk5/p25) is associated with protein phosphatase 1 and phosphorylates inhibitor-2.   NCLK Phosphorylates Thr72 of I-2